bexagliflozin
Felis catus, Comparative Toxicogenomics Database, MeSH C000705992

Effects on cell and tissue processes:
- [bexagliflozin affects fructosamine metabolic process] which affects the abundance of Fructosamine, in Serum (PMID 37148170)
- [[bexagliflozin affects glucose metabolic process] which affects glucose homeostasis] which affects the abundance of Blood Glucose, in Serum (PMID 37148170)
